MNXR180738: 1-octadec-9-enoyl-sn-glycerol 3-phosphateO-acyltransferase ((11Z)-C18:1) (ACP substrate)

Reaction: 1-octadec-9-enoyl-sn-glycerol 3-phosphate (MNXM145555) + cis-octadec-11-enoyl-[acyl-carrier protein] (MNXM499521) = 1-(9Z)-octadecenoyl,2-(11Z)-octadecenoyl-sn-glycerol 3-phosphate (MNXM145697) + ACP (MNXM740696)
Not balanced or not checked.
Compounds:
- 1-octadec-9-enoyl-sn-glycerol 3-phosphate (MNXM145555; biggM:1odec9eg3p)
- cis-octadec-11-enoyl-[acyl-carrier protein] (MNXM499521; seedM:cpd29680)
- 1-(9Z)-octadecenoyl,2-(11Z)-octadecenoyl-sn-glycerol 3-phosphate (MNXM145697; biggM:pa1819Z18111Z)
- ACP (MNXM740696; seedM:cpd11493)

The same reaction in each source database:
- ModelSEED rxn34854 (1-octadec-9-enoyl-sn-glycerol 3-phosphateO-acyltransferase ((11Z)-C18:1) (ACP substrate); R_AGPAT1819Z18111Zh): cis-octadec-11-enoyl-[acyl-carrier protein] + 1-octadec-9-enoyl-sn-glycerol 3-phosphate = ACP + 1-(9Z)-octadecenoyl,2-(11Z)-octadecenoyl-sn-glycerol 3-phosphate
